One subsystem of iSDY_1059, a genome-scale metabolic model of Shigella dysenteriae Sd197: 5 reactions and 7 genes.

1. Glutaminase, EC 6.3.5.2, 4.3.3.6, 6.3.5.5, 1.4.7.1, 6.3.5.4, 3.5.1.2, 6.3.4.2, 1.4.1.13, 3.5.1.38
   L-Glutamine + H2O => L-Glutamate + Ammonium  (periplasm)
   Genes: ansB
   Rhea 15892, 15889; KEGG R00256; MetaNetX MNXR100030

2. Glutamine synthetase, EC 6.3.1.2
   ATP + L-Glutamate + Ammonium => ADP + L-Glutamine + H+ + Phosphate  (cytosol)
   Genes: glnA or puuA
   Rhea 16172, 16171; KEGG R00253; MetaNetX MNXR100024

3. Glutaminase, EC 6.3.5.2, 4.3.3.6, 6.3.5.5, 1.4.7.1, 6.3.5.4, 3.5.1.2, 6.3.4.2, 1.4.1.13, 3.5.1.38
   L-Glutamine + H2O => L-Glutamate + Ammonium  (cytosol)
   Genes: pabB or yneH
   Rhea 15892, 15889; KEGG R00256; MetaNetX MNXR100030

4. Glutamate Decarboxylase, EC 4.1.1.15
   L-Glutamate + H+ => 4-Aminobutanoate + CO2  (cytosol)
   Genes: gadB
   Rhea 17787, 17785; KEGG R00261; MetaNetX MNXR95942

5. Glutamate dehydrogenase (NADP), EC 1.4.1.13, 1.4.1.3, 1.4.1.4
   L-Glutamate + H2O + NADP+ <=> 2-Oxoglutarate + H+ + NADPH + Ammonium  (cytosol)
   Genes: gdhA
   Rhea 11613, 11614; KEGG R00248; MetaNetX MNXR100086

Genes: glnA, puuA, gadB, gdhA, pabB, yneH, ansB

Subsystem: Glutamate Metabolism